Retinoblastoma-associated protein (RB transcriptional corepressor 1, RB1, UniProt F1MD46)

Organism: not recorded

Regulation:
[Retinoblastoma-associated protein:Transcription factor E2F1] activates (+) [Phosphate:Retinoblastoma-associated protein]
[Cyclin-dependent kinase 2:Proliferating cell nuclear antigen:G1/S-specific cyclin-E1] activates (+) [Retinoblastoma-associated protein:Transcription factor E2F1]
[G1/S-specific cyclin-D1:Cyclin-dependent kinase 4:Proliferating cell nuclear antigen] activates (+) [Retinoblastoma-associated protein:Transcription factor E2F1]
Retinoblastoma-associated protein activates (+) RB1 - Phosphate
Caspase-3 activates (+) Retinoblastoma-associated protein